Reaction: CO2 + NADP(+) + a 2-methyl branched 2,3,4-saturated fatty acyl-CoA + CoA + H2O = Acyl-CoA + NADPH + (R)-methylmalonyl-CoA
Not balanced or not checked.
Compounds:
- CO2 (MNXM13; chebi:16526), CO2, charge 0, SMILES O=C=O
- NADP(+) (MNXM5; chebi:58349), C21H25N7O17P3, charge -3, SMILES NC(=O)C1=CC=C[N+]([C@@H]2O[C@H](COP(=O)([O-])OP(=O)([O-])OC[C@H]3O[C@@H](N4C=NC5=C4N=CN=C5N)[C@H](OP(=O)([O-])[O-])[C@@H]3O)[C@@H](O)[C@H]2O)=C1
- a 2-methyl branched 2,3,4-saturated fatty acyl-CoA (MNXM726989; metacycM:2-Me-Branched-234-Sat-Fatty-Acyl-CoA), C26H39N7O17P3S*, charge -4, SMILES [*]CCC(C)C(=O)SCCNC(=O)CCNC(=O)[C@H](O)C(C)(C)COP(=O)([O-])OP(=O)([O-])OC[C@H]1O[C@@H](N2C=NC3=C2N=CN=C3N)[C@H](O)[C@@H]1OP(=O)([O-])[O-]
- CoA (MNXM727276; chebi:57287), C21H32N7O16P3S, charge -4, SMILES CC(C)(COP(=O)([O-])OP(=O)([O-])OC[C@H]1O[C@@H](N2C=NC3=C2N=CN=C3N)[C@H](O)[C@@H]1OP(=O)([O-])[O-])[C@@H](O)C(=O)NCCC(=O)NCCS
- H2O (WATER; mnx:WATER), H2O, charge 0, SMILES [H]O[H]
- Acyl-CoA (MNXM729261; seedM:cpd11611), C22H31N7O17P3S*, charge -4, SMILES [*]C(=O)SCCNC(=O)CCNC(=O)[C@H](O)C(C)(C)COP(=O)([O-])OP(=O)([O-])OC[C@H]1O[C@@H](N2C=NC3=C(N)N=CN=C32)[C@H](O)[C@@H]1OP(=O)([O-])[O-]
- NADPH (MNXM738702; chebi:57783), C21H26N7O17P3, charge -4, SMILES NC(=O)C1=CN([C@@H]2O[C@H](COP(=O)([O-])OP(=O)([O-])OC[C@H]3O[C@@H](N4C=NC5=C4N=CN=C5N)[C@H](OP(=O)([O-])[O-])[C@@H]3O)[C@@H](O)[C@H]2O)C=CC1
- (R)-methylmalonyl-CoA (MNXM738783; chebi:57326), C25H35N7O19P3S, charge -5, SMILES C[C@H](C(=O)[O-])C(=O)SCCNC(=O)CCNC(=O)[C@H](O)C(C)(C)COP(=O)([O-])OP(=O)([O-])OC[C@H]1O[C@@H](N2C=NC3=C2N=CN=C3N)[C@H](O)[C@@H]1OP(=O)([O-])[O-]

The same reaction in each source database:
- ModelSEED: NADPH + 4 H+ + L-methylmalonyl-CoA + Acyl-CoA = H2O + NADP + CoA + CO2 + Multi-methyl-branched acyl-CoA

Names: Acyl-CoA:methylmalonyl-CoA C-acyltransferase (decarboxylating, oxoacyl- and enoyl-reducing); R05189; mycocerosate synthase
EC numbers: 2.3.1.111 (mycocerosate synthase)
Source identifiers: ModelSEED rxn15529
MetaNetX MNXR173427
